Pathway: agmatine biosynthesis
Organism: Prochlorococcus marinus (strain MIT 9301)

Class: Amine and polyamine biosynthesis

Sub-pathway: agmatine from L-arginine
Step 1 of 1: Biosynthetic arginine decarboxylase, gene speA (P9301_00481), UniProt A3PA96, EC 4.1.1.19
  L-arginine + H(+) = agmatine + CO2 [RHEA:17641]
  Cofactors: Mg(2+), pyridoxal 5'-phosphate
  Function: Catalyzes the biosynthesis of agmatine from arginine.
  Evidence for the pathway: by sequence model
